Pathway figure: RTK-regulated signaling in breast cancer progression
Paper: Receptor tyrosine kinases (RTKs) in breast cancer: signaling, therapeutic implications and challenges. Ramesh Butti, et al. Mol Cancer. 2018;17:34. PMC5817867, Fig. 2
Text mining of the figure suggests these Homo sapiens genes: ERBB2, EGFR, MYC, TWIST1, NODAL, STARD13, SOX2

Caption: RTK-regulated signaling in breast cancer progression. VEGFR activates JAK/STAT signaling pathway to induce cancer stem cell phenotype through Myc and Sox2 expression. Mutant p53 induces the expression of VEGFR through the interaction with SWI/SNF complex. EGFR-regulated signaling also plays pivotal role in angiogenesis and metastasis. EGFR regulates the activation of JAK/STAT and MAPK signaling pathway to induce expression of Sox2 and other stem cell markers leading to enrichment of cancer stem cells. EGFR induces Akt phosphorylation to promote inflammation. PDGFR is expressed on stromal cells such as fibroblasts and is a marker of fibroblast activation. PDGFR-regulated STAT activation is involved in regulation of miR-9-mediated differentiation of cancer cells to endothelial cells leading to angiogenesis. FGFR-activated MAPK pathway induces EMT and CSC phenotype. Cooperation between the FGFR and HER2 regulates nuclear translocation of Cyclin D1 leading to enhanced cancer cell proliferation
